Nrg3 (MGI:MGI:1097165)
Organism: Mus musculus
Type: Gene Ontology causal activity model

Annotated activities:
- Nrg3 has chemorepellent activity [PMID 22376909]
- Nrg3 acts causally upstream of or within mammary gland development (results in development of mammary gland) [PMID 16140987]
- Nrg3 acts causally upstream of or within intracellular signal transduction [PMID 9275162]
- Nrg3 acts causally upstream of or within negative regulation of neuron migration [PMID 22376909]
- Nrg3 acts causally upstream of or within mammary placode formation (results in formation of anatomical entity embryo) [PMID 10723730]
- Nrg3 acts causally upstream of or within chemorepulsion involved in interneuron migration from the subpallium to the cortex [PMID 22376909]
- Nrg3 acts causally upstream of or within mammary gland development (results in development of embryo ectoderm) [PMID 16140987]
- Nrg3 acts causally upstream of or within pattern specification process (occurs in surface ectoderm) [PMID 10723730]
- Nrg3 has protein binding [PMID 9275162]